Kinetic measurements of one enzymatic reaction
Pseudomonas sp.: 1-carboxybiuret hydrolase (EC 3.5.1.131), atzG (A0A384E126), atzE (Q936X3), atzE (Q936X3). Source: An unexpected vestigial protein complex reveals the evolutionary origins of an s-triazine catabolic enzyme (PMID 29523689).
  - forward direction; rate law Michaelis-Menten; recombinant; concentration(1-Carboxymalonamide) 0 to 0.004 M, kcat/Km(1-Carboxymalonamide) 4.2e+04 M^-1 s^-1, kcat 7 ± 0.1 s^-1, concentration(unknown compound) 1.2e-08 M, Km(1-Carboxymalonamide) 0.000167 ± 1.7e-05 M

Reaction: H2O + 1-Carboxymalonamide <-> NH3 + 1-Carboxymalonamate (SABIO-RK)